# Methallibure (USAN/INN)
KEGG drug D04975

Properties
  Formula: C7H14N4S2
  Exact mass: 218.066
  Mol weight: 218.3429

Efficacy
  Estrus suppressant (veterinary)

Comment
  Anterior pituitary activator (for swine)

Cross-references
  CAS: 926-93-2
  PubChem: 47206708
  LigandBox: D04975
  NIKKAJI: J9.471D
